CNBP: innate immunity interactions
Curated in InnateDB. Organism: Homo sapiens.

BMI1 physically associates with CNBP (physical association). coimmunoprecipitation, epithelial cell, prostate gland, PMID 24457600
RNF2 (RING1B) physically associates with CNBP (physical association). anti bait coimmunoprecipitation, epithelial cell, prostate gland, PMID 24457600
RNF2 (RING1B) physically associates with CNBP (physical association). coimmunoprecipitation, epithelial cell, prostate gland, PMID 24457600